Dolichol metabolism

Organism: Babesia bovis T2Bo
Source: Library of Apicomplexan Metabolic Pathways (LAMP)

Enzymes:
- Dolichyl-phosphate beta-D-mannosyltransferase (DPM1); EC Number: 2.4.1.83; Gene id: BBOV_III011210
- Dolichol kinase; EC Number: 2.7.1.108; Gene id: BBOV_II007580
- Nucleoside diphosphate kinase; EC Number: 2.7.4.6; Gene id: BBOV_III005290

Dolichol metabolism pathway shows the synthesis of dolichyl D-mannosyl phosphate, a substrate of GPI anchor biosynthesis pathway from dolichol acquired from host. The dolichol metabolism pathway is also present in Plasmodium falciparum. Plasmodium can synthesise dolichyl phosphate from both dolichol and dolichyl diphosphate, whereas Piroplasma can only phosphorylate dolichol to dolichyl phosphate. Dolichyl D-mannosyl phosphate is also a substrate for N-glycans. The enzymes for N-glycan synthesis is absent in both Plasmodium and Piroplasma species. The N-glycan biosynthesis is present in the Coccidia branch of Apicomplexa.

Sources and fates of metabolites:
- substrate Dolichol, from Host
- product Dolichylphosphate D-mannose, used in GPI anchor biosynthesis
- substrate GDP-mannose, from Mannose and fructose metabolism
